4-[(E)-2-(3,4-dihydroxyphenyl)ethenyl]-1,7-dihydroxy-2,3,5-trioxabicyclo[2.2.2]oct-7-en-6-one (cpd36020) in ModelSEED biochemistry

formula C13H10O8, charge 0, mass 293.209; SMILES O=C1CC2(/C=C/c3ccc(O)c(O)c3)OOC1(O)C(=O)O2; InChIKey PTUPFBLCKBRPDV-ONEGZZNKSA-N

MetaCyc CPD-20574

Formed in:
- O2 + H+ + (E)-6-(3,4-dihydroxystyryl)-3,4-dihydroxy-2H-pyran-2-one => 4-[(E)-2-(3,4-dihydroxyphenyl)ethenyl]-1,7-dihydroxy-2,3,5-trioxabicyclo[2.2.2]oct-7-en-6-one (rxn41047)
Consumed in:
- 4-[(E)-2-(3,4-dihydroxyphenyl)ethenyl]-1,7-dihydroxy-2,3,5-trioxabicyclo[2.2.2]oct-7-en-6-one => CO2 + H+ + excited state (2E,5E)-6-(3,4-dihydroxyphenyl)-2-hydroxy-4-oxohexa-2,5-dienoate (rxn43371)